RBM47: innate immunity interactions
Curated in InnateDB. Organism: Homo sapiens.

RNF2 (RING1B) physically associates with RBM47 (physical association). anti bait coimmunoprecipitation, epithelial cell, prostate gland, PMID 24457600